Type: protein
Organism: Homo sapiens

Curated causal relations that act on it:
NMI (N-myc-interactor) up-regulates the activity of [this protein] by binding.
  Evidence (PMID 16214168; Homo sapiens, HEK-293 cell): we identify an association of [this protein] with the N-myc interactor Nmi. Nmi modulated the transcriptional activity of [this protein] in reporter gene assays. Nmi effects varied between different [this protein] target gene promoters, indicating that Nmi function in vivo may be promoter-specific.

NMI (N-myc-interactor) down-regulates the activity of [this protein] by binding.
  Evidence (PMID 16214168; Homo sapiens): We identify an association of [this protein] with the N-myc interactor Nmi. Nmi modulated the transcriptional activity of [this protein] in reporter gene assays. Nmi effects varied between different [this protein] target gene promoters, indicating that Nmi function in vivo may be promoter-specific.

ERK1/2 (protein family: MAPK3, MAPK1) down-regulates the activity of [this protein] by phosphorylation at Thr244 (GPPTPPTtPKTELQS), Thr240 (GQSHGPPtPPTTPKT).
  Evidence (PMID 29295999; Homo sapiens, A-375 cell): Phosphorylation of [this protein] by ERK inhibits its transcription activity toward multiple target genes by interfering with the sumoylation of [this protein] at K55, which is essential for its transcription activity.ERK2 directly phosphorylates [this protein] at T240 and T244.

GSK3B (Glycogen synthase kinase-3 beta) down-regulates the quantity of [this protein] by phosphorylation.
  Evidence (PMID 26461473; Homo sapiens): Besides, GSK3β phosphorylates [this protein] at CPD domain and facilitates Fbxw7α-mediated [this protein] degradation. Besides, GSK3beta phosphorylates [this protein] at CPD domain and facilitates Fbxw7alpha mediated [this protein] degradation.

Regulated entity: SOX10
Identifier: P56693
Protein name: Transcription factor SOX-10